4-Ethylphenol
KEGG compound C13637
Also called: p-Ethylphenol

## Properties
* Formula: C8H10O
* Exact mass: 122.0732
* Mol weight: 122.16

## Reactions
* 4-Ethylphenol + NADPH + H+ + Oxygen <=> 1-(4'-Hydroxyphenyl)ethanol + NADP+ + H2O (R06890, EC 1.14.13.-)

## Pathways
* Bisphenol degradation (map00363)
* Microbial metabolism in diverse environments (map01120)

## Comment
* 2-Ethylphenol
* 3-Ethylphenol

## Cross-references
* CAS: 123-07-9
* PubChem: 586253
* ChEBI: 49584
* KNApSAcK: C00029528
* PDB-CCD: ETY[PDBj]
* J-GLOBAL: J2.496A
